Pathway: tricarboxylic acid cycle
Organism: Cupriavidus taiwanensis (strain DSM 17343 / BCRC 17206 / CCUG 44338 / CIP 107171 / LMG 19424 / R1) (Ralstonia taiwanensis (strain LMG 19424))

Class: Carbohydrate metabolism

Sub-pathway: succinate from succinyl-CoA (ligase route)
Step 1 of 1: Succinate--CoA ligase [ADP-forming] subunit beta, gene sucC (RALTA_A0502), UniProt B2AHC1, EC 6.2.1.5
  succinyl-CoA + ADP + phosphate => succinate + ATP + CoA [RHEA:17661]
  succinyl-CoA + GDP + phosphate => GTP + succinate + CoA [RHEA:22120]
  Cofactors: Mg(2+)
  Function: Succinyl-CoA synthetase functions in the citric acid cycle (TCA), coupling the hydrolysis of succinyl-CoA to the synthesis of either ATP or GTP and thus represents the only step of substrate-level phosphorylation in the TCA. The beta subunit provides nucleotide specificity of the enzyme and binds the substrate succinate, while the binding sites for coenzyme A and phosphate are found in the alpha subunit.
  Evidence for the pathway: by sequence model
